Action of metformin in the neuro-glial environment
Metformin and cognition from the perspectives of sex, age, and disease. Kiran Chaudhari, et al. GeroScience. 2020 Feb;42(1):97-116. PMC7031469, F1

Mechanisms of action of metformin in the neuro-glial environment. Metformin via AMPKα-dependent pathways promote cell survival, neural differentiation, autophagy, neuroprotection, proliferation, and self-renewal. Metformin inhibits amyloid-β-plaque formation via AMPKα. Metformin inhibits inflammation via inhibiting NF-κB. Metformin activates apoptosis via PI3K pathway and inhibits apoptosis via the ERK1/2 pathway. Metformin promotes Tau dephosphorylation via PP2A pathway

Possible Homo sapiens genes, matched automatically to the figure's text: BAX, IL1B, AKT1, TRPA1, MTOR, BDNF, SIRT1, CLK1, ULK1, APP
